Adk (MGI:MGI:87930)
GO-CAM causal activity model. Organism: Mus musculus.

Annotated activities:
- Adk has adenosine kinase activity; occurs in enucleate erythrocyte [PMID 6407470, PMID 7918681]
- Adk has adenosine kinase activity [PMID 14736855, PMID 7323947]
- Adk acts causally upstream of or within AMP salvage [PMID 14736855]
- Adk acts causally upstream of or within dATP biosynthetic process (occurs in thymocyte) [PMID 12163459]
Other statements:
- Adk (located in cytosol (part of enucleate erythrocyte)) [PMID 6407470]
- Adk (located in cytosol (part of enucleate erythrocyte)) [PMID 7918681]
- Adk (located in nucleus) [PMID 14736855]